EC 3.4.21.112: site-1 protease (BRENDA) (part 1 of 3)
Reaction: processes precursors containing basic and hydrophobic/aliphatic residues at P4 and P2, respectively, with a relatively relaxed acceptance of amino acids at P1 and P3
Class: Hydrolases > Acting on peptide bonds (peptidases) > Serine endopeptidases
Synonyms: convertase site 1 protease, dS1P, hSKI-1, kexin, membrane-bound transcription factor protease, site-1, MEROPS S08.8063, PCSK8, prohormone convertase subtilisin-kexin isoenzyme-1, protease responsible for activating sigmaW, PrsW, S08.063, S1P, site 1 protease, site-1 protease, SK-1, SKI-1, SKI-1/S1P, SREBP site 1 protease, subtilisin kexin isoenzyme-1, subtilisin kexin isozyme 1/site 1 protease, subtilisin kexin isozyme-1, subtilisin kexin isozyme-1(SK-1)/site 1 protease (S1P), subtilisin kexin isozyme-1/site-1 protease, subtilisin kexin-isozyme-1, subtilisin-kexin isoenzyme-1, subtilisin-kexin-isozyme, subtilisin/kexin isozyme 1

Protein in Homo sapiens: studied in [Basak 2002, Toure 2000, Vincent 2003, Seidah 1999b, Shen 2004, Seidah 2004, Sanchez 2006, Stirling 2005, Lenz 2001, Hay 2007, De Windt 2007, Pullikotil 2007, Bergeron 2007, Bodvard 2007, Rojek 2008, Basak 2010, Zandberg 2011, Urata 2011, Kluender 2015, Schweitzer 2019, Hyrina 2017, Al-Maskari 2018]; secreted soluble form of isozyme-1, SK-1, recombinant protein [Basak 2004]; MBTPS1 (Q14703) [Hawkins 2008, Da Palma 2014, Weiss 2014, Burri 2012, Burri 2013]
Natural substrates and products in Homo sapiens: Lassa virus glycoprotein precursor protein + H2O -> peripheral virion attachment protein GP1 + fusion-active transmembrane protein GP2 (product: Arg-Arg-Leu-Leu + Gly-Thr-Phe) [Urata 2011]; lymphocytic choriomeningitis virus glycoprotein precursor protein + H2O -> peripheral virion attachment protein GP1 + fusion-active transmembrane protein GP2 (product: Arg-Arg-Leu-Ala + Gly-Thr-Phe) [Urata 2011]; succinyl-YISRRLL-7-amido-4-methylcoumarin + H2O -> succinyl-YISRRLL + 7-amino-4-methylcoumarin [Urata 2011]; zymogen activation of the enzyme involving sequential autocatalytic processing of its N-terminal prodomain at sites B'/B followed by the C'/C sites. Enzyme autoprocessing results in intermediates whose catalytic domain remains associated with prodomain fragments of different lengths. All incompletely matured intermediates of SKI-1/S1P show full catalytic activity toward cellular substrates, whereas optimal cleavage of viral glycoproteins depends on B'/B processing. Incompletely matured forms of SKI-1/S1P further process cellular and viral substrates in distinct subcellular compartments [Da Palma 2014]; arenavirus envelope glycoprotein precursor + H2O -> ? (activation/maturation) [Burri 2012]; the enzyme performs autocatalytic cleavage and activation. The cleavage of arenavirus glycoproteins, but not cellular substrates, critically depends on the autoprocessing of the enzyme, suggesting differences in the processing of cellular and viral substrates. The exogenous soluble enzyme is unable to process arenavirus lymphocytic choriomeningitis virus and pathogenic Lassa virus envelope glycoproteins displayed at the surface of enzyme-deficient cells, indicating that glycoprotein processing occurs in an intracellular compartment [Burri 2012]; Ac-AISRRLL-7-amido-4-methylcoumarin + H2O -> Ac-AISRRLL + 7-amino-4-methylcoumarin (an arenavirus envelope glycoprotein precursor protein-derived peptide substrate) [Burri 2013]; Ac-FISRRLL-7-amido-4-methylcoumarin + H2O -> Ac-FISRRLL + 7-amino-4-methylcoumarin (an arenavirus envelope glycoprotein precursor protein-derived peptide substrate) [Burri 2013]; Ac-IAVGRTLK-7-amido-4-methylcoumarin + H2O -> Ac-IAVGRTLK + 7-amino-4-methylcoumarin (an arenavirus envelope glycoprotein precursor protein-derived peptide substrate) [Burri 2013]; Ac-IYISRRLL-7-amido-4-methylcoumarin + H2O -> Ac-IYISRRLL + 7-amino-4-methylcoumarin (an arenavirus envelope glycoprotein precursor protein-derived peptide substrate) [Burri 2013]
Natural substrates and products in Homo sapiens: Ac-QKSIAVGRTLK-7-amido-4-methylcoumarin + H2O -> Ac-QKSIAVGRTLK + 7-amino-4-methylcoumarin (an arenavirus envelope glycoprotein precursor protein-derived peptide substrate) [Burri 2013]; Ac-RKLL-7-amido-4-methylcoumarin + H2O -> Ac-RKLL + 7-amino-4-methylcoumarin (an arenavirus envelope glycoprotein precursor protein-derived peptide substrate) [Burri 2013]; Ac-RRLL-7-amido-4-methylcoumarin + H2O -> Ac-RRLL + 7-amino-4-methylcoumarin (an arenavirus envelope glycoprotein precursor protein-derived peptide substrate) [Burri 2013]; Ac-RRLQ-7-amido-4-methylcoumarin + H2O -> Ac-RRLQ + 7-amino-4-methylcoumarin (an arenavirus envelope glycoprotein precursor protein-derived peptide substrate) [Burri 2013]; Ac-RTLK-7-amido-4-methylcoumarin + H2O -> Ac-RTLK + 7-amino-4-methylcoumarin (an arenavirus envelope glycoprotein precursor protein-derived peptide substrate) [Burri 2013]; Ac-SFITRRLQ-7-amido-4-methylcoumarin + H2O -> Ac-SFITRRLQ + 7-amino-4-methylcoumarin (an arenavirus envelope glycoprotein precursor protein-derived peptide substrate) [Burri 2013]; Ac-YISRRLL-7-amido-4-methylcoumarin + H2O -> Ac-YISRRLL + 7-amino-4-methylcoumarin (an arenavirus envelope glycoprotein precursor protein-derived peptide substrate) [Burri 2013]; Ac-YSSVSRKLL-7-amido-4-methylcoumarin + H2O -> Ac-YSSVSRKLL + 7-amino-4-methylcoumarin (an arenavirus envelope glycoprotein precursor protein-derived peptide substrate) [Burri 2013]; arenavirus envelope glycoprotein precursor + H2O -> ? (activation, F259A replacement at P7 of the viral protein substrate impaires the reaction, while replacement of with F does not affect enzyme processing. The catalytic pocket of the enzyme may interact with additional substrate residues distal from the actual cleavage site. Residue Y285 of the enzyme, located distal from the catalytic triad, is implicated in the molecular recognition of the aromatic signature residue at P7 and is crucial for efficient processing of OW and clade C NW arenavirus glycoprotein precursor) [Burri 2013]
Substrates and products in Homo sapiens: 2-aminobenzoic acid-Asp-Ile-Tyr-Ile-Ser-Arg-Arg-Leu-Leu-Gly-Thr-Phe-Thr-(3-nitro)Tyr-Ala + H2O -> 2-aminobenzoic acid-Asp-Ile-Tyr-Ile-Ser-Arg-Arg-Leu-Leu + Gly-Thr-Phe-Thr-(3-nitro)Tyr-Ala (cleaves between Leu and Gly) [Basak 2002]; 2-aminobenzoyl-Arg-Asn-Thr-Pro-Arg-Arg-Glu-Arg-Arg-Arg-Lys-Lys-Arg-Gly-Leu-(3-nitro)Tyr-Ala + H2O -> 2-aminobenzoyl-Arg-Asn-Thr-Pro-Arg-Arg-Glu-Arg-Arg-Arg-Lys-Lys-Arg-Gly-Leu + (3-nitro)Tyr-Ala (cleaves between Leu and 3-nitrotyrosine) [Basak 2002]; 2-aminobenzoyl-Arg-His-Ser-Ser-Arg-Arg-Leu-Leu-Arg-Ala-Ile-(3-nitro)Tyr-Ala + H2O -> 2-aminobenzoyl-Arg-His-Ser-Ser-Arg-Arg-Leu-Leu + Arg-Ala-Ile-(3-nitro)Tyr-Ala (cleaves between Leu and Arg) [Basak 2002]; 2-aminobenzoyl-Arg-Ser-Leu-Lys-Tyr-Ala-Glu-Ser-Asp-(3-nitro)-Tyr-Ala + H2O -> 2-aminobenzoyl-Arg-Ser-Leu-Lys + Tyr-Ala-Glu-Ser-Asp-(3-nitro)-Tyr-Ala (cleaves between Lys and Tyr) [Basak 2002]; 2-aminobenzoyl-Ser-Arg-Arg-Leu-Leu-Arg-Ala-Leu-Glu-(3-nitro)Tyr-Ala + H2O -> 2-aminobenzoyl-Ser-Arg-Arg-Leu-Leu + Arg-Ala-Leu-Glu-(3-nitro)Tyr-Ala (cleaves between Leu and Arg) [Basak 2002]; 2-aminobenzoyl-Val-Phe-Arg-Ser-Leu-Lys-Tyr-Ala-Glu-Ser-Asp-(3-nitro)Tyr-Ala + H2O -> 2-aminobenzoyl-Val-Phe-Arg-Ser-Leu-Lys + Tyr-Ala-Glu-Ser-Asp-(3-nitro)Tyr-Ala (cleaves between Lys and Tyr) [Basak 2002]; peptides containing RSLK and RRLL are cleaved best [Toure 2000]; 2-aminobenzoic acid-SSGSRRLLSEESY(NO2)-Ala-NH2 + H2O -> ? [Vincent 2003]; 2-aminobenzoyl-ALVLRKPLFLDSY(NO2)-Ala + H2O -> ? (cleaves between Leu and Phe) [Vincent 2003]; 2-aminobenzoyl-SSGSRRLLSEESY(NO2)-Ala + H2O -> ? (cleaves between Leu and Ser) [Vincent 2003]; RRLL peptide representing the Gn processing site is efficiently cleaves but an RKPL peptide representing the GC processing site is cleaved at negligible levels [Vincent 2003]; brain-derived neurotrophic factor precursor + H2O -> ? (cleaves at an RGLTLS site between Thr and Ser) [Seidah 1999b]; Abz-DIYISRRLL-GTFT-Tyx-A + H2O -> Abz-DIYISRRLL + GTFT-Tyx-A [Basak 2004]; ATF6 + H2O -> ? (i.e. activating transcription factor 6) [Shen 2004]; Abz-Asp-Ile-Tyr-Ile-Ser-Arg-Arg-Leu-Leu-Gly-Thr-Phe-Thr-(3-nitro)Tyr-Ala-NH2 + H2O -> ? (favored quenched fluorogenic substrate) [Seidah 2004]; Crimean Congo hemorrhagic fever virus glycoprotein + H2O -> ? (cleavage at RRLL-sites) [Seidah 2004]; Lassa virus glycoprotein + H2O -> ? (cleavage at RRLL-sites) [Seidah 2004]; Crimean Congo hemorrhagic fever virus glycoprotein + H2O -> ? (posttranslational cleavage by furin/PC-mediated processing at its N-terminus at RSKR247 and by SKI-1 at its C-terminus at RRLL519) [Sanchez 2006]
Substrates and products in Homo sapiens: glycoprotein precursor Gc + H2O -> ? [Sanchez 2006]; glycoprotein precursor Gn + H2O -> ? [Sanchez 2006]; CREB4 + H2O -> ? (i.e. androgen-induced leucine zipper protein, C-terminal domain of CREB4 somehow confers resistance to cleavage by S1P, which can be released either by removal of the region or physiologically by some regulatory signal) [Stirling 2005]; Lassa virus glycoprotein precursor GP-C + H2O -> Lassa virus glycoprotein GP-2 + ? (cleavage at the C-terminal end of the recognition motif R-R-L-L) [Lenz 2001]; Ac-VFRSLK-4-methyl-coumaryl-7-amide + H2O -> ? [Hay 2007]; ATF6 precursor + H2O -> nuclear ATF6 (rSt-1 and rSt-2 seem to affect the processing of ATF6 by SKI-1) [Pullikotil 2007]; Crimean Congo hemorrhagic fever virus glycoprotein + H2O -> glycoprotein precursor Gn + glycoprotein precursor Gc [Bergeron 2007]; Abz-DIYISRRLLGTFTY(NO2)A + H2O -> ? (S1P displays pronounced positive cooperativity with this substrate derived from the viral coat glycoprotein of the lassa virus) [Bodvard 2007]; Ac-Arg-Arg-Leu-Leu-p-nitroanilide + H2O -> ? [Bodvard 2007]; Ac-Arg-Ser-Leu-Lys-p-nitroanilide + H2O -> ? [Bodvard 2007]; Ac-Leu-4-methyl-coumaryl-7-amide + H2O -> ? [Bodvard 2007]; Ac-VFRSLK-7-amido-4-methylcoumarin + H2O -> ? [Hawkins 2008]; Dabcyl-Arg-His-Ser-Ser-Arg-Arg-Leu-Leu-Arg-Ala-Leu-Glu-Gly-Gly-Lys(tetramethylrhodamine)-OH + H2O -> ? [Hawkins 2008]; Dabcyl-Ser-Gly-Ser-Gly-Arg-Ser-Val-Leu-Ser-Phe-Glu-Ser-Gly-Ser-Lys(tetramethylrhodamine)-Arg-OH + H2O -> ? [Hawkins 2008]; glycoprotein + H2O -> ? (S1P is involved in the processing of the glycoproteins of the genetically more-distant South American hemorrhagic fever viruses Guanarito, Machupo, and Junin) [Rojek 2008]; 2-aminobenzoic acid-Asp-Ile-Tyr-Ile-Ser-Arg-Arg-Leu-Leu-Gly-Thr-Phe-Thr-3-nitrotyrosyl-Ala-CONH2 + H2O -> 2-aminobenzoic acid-Asp-Ile-Tyr-Ile-Ser-Arg-Arg-Leu-Leu + Gly-Thr-Phe-Thr-3-nitrotyrosyl-Ala-CONH2 [Basak 2010]; Abz-Asp-Ile-Tyr-Ile-Ser-Arg-Arg-Leu-Leu-Gly-Thr-Phe-Thr-(3-nitro)Tyr-Ala-CONH2 + H2O i.e. QPC251-263; products: Abz-Asp-Ile-Tyr-Ile-Ser-Arg-Arg-Leu-Leu + Gly-Thr-Phe-Thr-(3-nitro)Tyr-Ala-CONH2 [Basak 2010]; SKI-1 cleaves inactive proproteins at the motif R-X-(hydrophobic)-Z with Z being mostly Leu; products: (not stated) [Basak 2010]; sterol regulatory element-binding protein SREBP-2 + H2O -> ? [Zandberg 2011]; substrate specificity and activity of wild-type enzyme and pro-domain mutants towards cellular and viral substrates, construction and evaluation of a cell-based chimeric protein molecular sensor, containing the LASVGPC cleavage site IYISRRLL-/-G, to monitor endogenous enzyme activity, overview [Da Palma 2014]
Substrates and products in Homo sapiens: arenavirus envelope glycoprotein precursor + H2O -> ? [Burri 2012]; Lassa virus envelope glycoprotein precursor + H2O -> ? (the enzyme recognition motif RRLL is critical for the processing of the Lassa virus envelope glycoprotein in the endoplasmic reticulum/cis-Golgi compartment) [Burri 2012]; the SKI-1/S1P recognition site RRLL is present in the enzyme SKI-1/S1P prodomain and Lassa virus envelope glycoprotein precursor , but not in the lymphocytic choriomeningitis virus envelope glycoprotein precursor, it is crucial for the processing of the Lassa virus glycoprotein in the endoplasmic reticulum/cis-Golgi compartment [Burri 2012]
Metals and ions in Homo sapiens: Ca2+ (dependent) [Toure 2000, Seidah 1999b]; CaCl2 (recombinant S1P-1 activity can be stimulated by Ca2+, but is not dependent on Ca2+. Increases activity of recombinant S1P-1 60% at 4 mM, higher concentrations of CaCl2 lowers the activity) [Bodvard 2007]; K-phosphate buffer [Bodvard 2007]; KCl (increases activity of recombinant S1P-1 25% dependent on the substrate used) [Bodvard 2007]; Na-phosphate buffer [Bodvard 2007]; NaCl (increases activity of recombinant S1P-1 25% at 50 mM dependent on the substrate used) [Bodvard 2007]; Ca2+ (required) [Burri 2012]
Activators (+) in Homo sapiens: cellular stress induced by tunicamycin does not regulate the production of St-2 [Pullikotil 2007]; N-acetyl-leucinal-leucinal-norleucinal (increases the level of St-1) [Pullikotil 2007]; EDTA (increase in activity about 40% at 10 mM) [Bodvard 2007]; EGTA (increase in activity about 40% at 10 mM) [Bodvard 2007]
Inhibitors (-) in Homo sapiens: 1,10-phenanthroline (complete inactivation at 5 mM) [Toure 2000]; CuSO4 (complete inactivation at 1 mM) [Toure 2000]; EDTA (complete inactivation at 10 mM) [Toure 2000]; EGTA (85% inactivation at 10 mM) [Toure 2000]; prosegment of SKI-1 [Toure 2000]; ZnSO4 (complete inactivation at 1 mM) [Toure 2000]; 4-(2-aminoethyl benzene)sulfonyl fluoride (i.e. AEBSF, competitive) [Basak 2004]; Ac-VFRSLK-4-(2-aminoethyl benzene)sulfonyl fluoride [Basak 2004]; 4-(2-aminoethyl)-benzenesulfonyl fluoride [Shen 2004]; decanoyl-RVKR-chloromethylketone does not affect SKI-1-mediated processing; decanoyl-RVKR-chloromethylketone inhibition is selective to furin/PCs and does not affect SKI-1-mediated processing [Sanchez 2006]; 1-(4-[[2-(2-methoxyphenyl)ethyl](pyrrolidin-3-yl)carbamoyl]benzyl)piperidine-3-carboxamide [Hay 2007]; 4-(2-azabicyclo[2.2.1]hept-2-ylmethyl)-N-[2-(2-methoxyphenyl)ethyl]-N-pyrrolidin-3-ylbenzamide [Hay 2007]; 4-(6-azabicyclo[3.2.1]oct-6-ylmethyl)-N-[2-(2-methoxyphenyl)ethyl]-N-pyrrolidin-3-ylbenzamide [Hay 2007]; 4-(benzyloxy)-N-[2-(2-chlorophenyl)ethyl]-N-pyrrolidin-3-ylbenzamide [Hay 2007]; 4-(benzyloxy)-N-[2-(2-methoxyphenyl)ethyl]-N-pyrrolidin-3-ylbenzamide [Hay 2007]; 4-(benzyloxy)-N-[2-(3-chlorophenyl)ethyl]-N-pyrrolidin-3-ylbenzamide [Hay 2007]; 4-([[(1S,2S)-2-hydroxycyclohexyl]amino]methyl)-N-[2-(2-methoxyphenyl)ethyl]-N-pyrrolidin-3-ylbenzamide [Hay 2007]; 4-[(diethylamino)methyl]-N-[2-(2-ethoxyphenyl)ethyl]-N-pyrrolidin-3-ylbenzamide [Hay 2007]; 4-[(diethylamino)methyl]-N-[2-(2-methoxyphenyl)ethyl]-N-pyrrolidin-3-ylbenzamide [Hay 2007]; 4-[(diethylamino)methyl]-N-[2-(2-methoxyphenyl)ethyl]-N-[(3R)-pyrrolidin-3-yl]benzamide [Hay 2007]; 4-[(diethylamino)methyl]-N-[2-(2-methylphenyl)ethyl]-N-pyrrolidin-3-ylbenzamide [Hay 2007]; 4-[[(2S)-2-(methoxymethyl)pyrrolidin-1-yl]methyl]-N-[2-(2-methoxyphenyl)ethyl]-N-pyrrolidin-3-ylbenzamide [Hay 2007]; N-(2-chlorobenzyl)-4-(1-methylethoxy)-N-pyrrolidin-3-ylbenzamide [Hay 2007]; N-[2-(2,6-dichlorophenyl)ethyl]-4-[(diethylamino)methyl]-N-pyrrolidin-3-ylbenzamide [Hay 2007]; N-[2-(2-chlorophenyl)ethyl]-4-(1-methylethoxy)-N-pyrrolidin-3-ylbenzamide [Hay 2007]; N-[2-(2-chlorophenyl)ethyl]-4-[(diethylamino)methyl]-N-pyrrolidin-3-ylbenzamide [Hay 2007]; N-[2-(2-chlorophenyl)ethyl]-4-[[3-(2-methylphenyl)piperidin-1-yl]methyl]-N-pyrrolidin-3-ylbenzamide [Hay 2007]; N-[2-(2-fluorophenyl)ethyl]-4-(1-methylethoxy)-N-pyrrolidin-3-ylbenzamide [Hay 2007]; N-[2-(2-methoxyphenyl)ethyl]-4-(piperidin-1-ylmethyl)-N-pyrrolidin-3-ylbenzamide [Hay 2007]
Inhibitors (-) in Homo sapiens: N-[2-(2-methoxyphenyl)ethyl]-4-[[3-(2-methylphenyl)piperidin-1-yl]methyl]-N-pyrrolidin-3-ylbenzamide [Hay 2007]; N-[2-(3-chlorophenyl)ethyl]-4-(1-methylethoxy)-N-pyrrolidin-3-ylbenzamide [Hay 2007]; N-[2-(4-chlorophenyl)ethyl]-4-[(diethylamino)methyl]-N-pyrrolidin-3-ylbenzamide [Hay 2007]; SKI-1/S1P inhibition by overexpression of proSKI variants, results in reduced cholesterol synthesis and mRNA levels of the rate-limiting enzymes HMG-CoA reductase and squalene epoxidase in the cholesterol synthetic pathway. Inhibitory effect is maintained in the presence of homocysteine-induced endoplasmic reticulum stress. SKI-1/S1P inhibition also affects glycolysis and citric acid cycle [De Windt 2007]; 4-(2-aminoethyl)benzenesulfonyl fluoride hydrochloride (inhibits SKI-1 and the autocatalytic generation of St-1) [Pullikotil 2007]; brefeldin A (abrogates St-2 production) [Pullikotil 2007]; (Z-LL)2-chloromethylketone and PN1 have no effect on St-2 production. Overexpressed rSt-1 or rSt-2 impede ATF6 processing by SKI-1 [Pullikotil 2007]; 3,4-dichloroisocoumarin (potent slow binding inhibitor, 100% inhibition by 0.05 mM) [Bodvard 2007]; Co2+ [Bodvard 2007]; decanoyl-RVKR-chlorometylketone (66% inhibition at 0.05 mM) [Bodvard 2007]; gabexate mesylate (8% inhibition at 0.05 mM) [Bodvard 2007]; not inhibited by Mn2+, 7B2 C-terminal peptide, ProSAAS235-244 peptide, ProSAAS235-246 peptide, trypsin inhibitor from bovine pancreas, trypsin inhibitor from soybean, Pefabloc SC (4-(2-aminoethyl) benzene sulphonyl fluoride), benzamidine, p-aminobenzamidine and chymostatin [Bodvard 2007]; Ni2+ [Bodvard 2007]; PMSF (12% inhibition at 0.05 mM) [Bodvard 2007]; Zn2+ [Bodvard 2007]; (R)-4-((diethylamino)methyl)-N-(2-methoxyphenethyl)-N-(pyrrolidin-3-yl)benzamide (inhibits endogenous SREBP processing in Chinese hamster ovary cells. Compound down-regulates the signal from an SRE-luciferase reporter gene in human embryonic kidney 293 cells and the expression of endogenous SREBP target genes in cultured HepG2 cells. In mice treated with the compound for 24 h, the expression of hepatic SREBP target genes is suppressed, and the hepatic rates of cholesterol and fatty acid synthesis are reduced) [Hawkins 2008]; (S)-4-((diethylamino)methyl)-N-(2-methoxyphenethyl)-N-(pyrrolidin-3-yl)benzamide (purified S-enantiomer) [Hawkins 2008]; (2R,2'R)-2,2'-[(E)-diazene-1,2-diylbis[benzene-2,1-diyloxy(1-oxoethane-2,1-diyl)imino[(2S)-1-oxo-4-phenylbutane-2,1-diyl]imino]]bis(3-phenylpropanoic acid) [Basak 2010]
Inhibitors (-) in Homo sapiens: (2S,2'S)-2,2'-[(E)-diazene-1,2-diylbis[benzene-2,1-diyloxy(1-oxoethane-2,1-diyl)imino]]bis(3-methylbutanoic acid) [Basak 2010]; (2S,2'S)-2,2'-[(E)-diazene-1,2-diylbis[benzene-2,1-diyloxy(1-oxoethane-2,1-diyl)imino]]bis(4-phenylbutanoic acid) [Basak 2010]; 2,2'-[(E)-diazene-1,2-diylbis[benzene-2,1-diyloxy(1-oxoethane-2,1-diyl)imino]]diacetic acid [Basak 2010]; benzyl N-[(2-[(E)-[2-(2-oxo-2-[[(1S)-2-oxo-2-phenoxy-1-phenylethyl]amino]ethoxy)phenyl]diazenyl]phenoxy)acetyl]-L-phenylalaninate competitive. E-isomer is thermally stable [Basak 2010]; benzyl N-[(2-[(E)-[2-(2-[[(2S)-3-methyl-1-oxo-1-phenoxybutan-2-yl]amino]-2-oxoethoxy)phenyl]diazenyl]phenoxy)acetyl]-L-leucinate competitive. E-isomer is thermally stable [Basak 2010]; dibenzyl (2R,2'S)-2,2'-[(E)-diazene-1,2-diylbis[benzene-2,1-diyloxy(1-oxoethane-2,1-diyl)imino]]bis(3-methylbutanoate) [Basak 2010]; dibenzyl (2R,2'S)-2,2'-[(E)-diazene-1,2-diylbis[benzene-2,1-diyloxy(1-oxoethane-2,1-diyl)imino]]bis(3-phenylpropanoate) [Basak 2010]; N-[(2-[(E)-[2-(2-[[(1S)-1-carboxy-2-methylpropyl]amino]-2-oxoethoxy)phenyl]diazenyl]phenoxy)acetyl]-L-leucine competitive. E-isomer is thermally stable [Basak 2010]; (3S,4S,5S,6R)-2-([(2R,3S,4S,5S,6S)-3,5-dihydroxy-2-(hydroxymethyl)-6-methoxytetrahydro-2H-pyran-4-yl]amino)-6-(hydroxymethyl)tetrahydro-2H-thiopyran-3,4,5-triol (i.e. BJ-12-26-1, greatly reduces SKI-1 zymogen processing, and abolishes the processing of substrate SREBP-2) [Zandberg 2011]; (3S,4S,5S,6R)-2-([(2S,3S,4R,5S,6R)-4,5-dihydroxy-6-(hydroxymethyl)-2-methoxytetrahydro-2H-pyran-3-yl]amino)-6-(hydroxymethyl)tetrahydro-2H-thiopyran-3,4,5-triol (i.e. BJ-12-21-2, greatly reduces SKI-1 zymogen processing, and abolishes the processing of substrate SREBP-2) [Zandberg 2011]; PF-429242 (potent S1P inhibitor both in vitro and in cell-based assays, PF-429242 inhibits S1P-mediated processing of arenavirus arenavirus glycoprotein precursor protein) [Urata 2011]; decanoyl-RRLL-chloromethylketone (the selective and cell-permeable small-peptide inhibitor inhibits the enzyme and leads to suppression of proliferation and metabolic activity of melanoma cells in vitro. The inhibitor induces classical apoptosis of melanoma cells in vitro and affects expression of several SKI-1 target genes including activating transcription factor 6. The compound induces cell death in an ATF6-independent manner) [Weiss 2014]; PF-429242 (active-site-directed inhibitor) [Hyrina 2017]
Ki in Homo sapiens: 57.7 mM for Ac-VFRSLK-4-(2-aminoethyl benzene)sulfonyl fluoride (substrate Abz-DIYISRRLL-GTFT-Tyx-A, 37°C, pH 7.4) [Basak 2004]; 231 mM for 4-(2-aminoethyl benzene)sulfonyl fluoride (substrate Abz-DIYISRRLL-GTFT-Tyx-A, 37°C, pH 7.4) [Basak 2004]
IC50 in Homo sapiens: 0.000008 mM for N-[2-(2-chlorophenyl)ethyl]-4-[[3-(2-methylphenyl)piperidin-1-yl]methyl]-N-pyrrolidin-3-ylbenzamide (most potent inhibitor) [Hay 2007]; 0.000029 mM for 4-(6-azabicyclo[3.2.1]oct-6-ylmethyl)-N-[2-(2-methoxyphenyl)ethyl]-N-pyrrolidin-3-ylbenzamide [Hay 2007]; 0.000037 mM for N-[2-(2-methoxyphenyl)ethyl]-4-[[3-(2-methylphenyl)piperidin-1-yl]methyl]-N-pyrrolidin-3-ylbenzamide [Hay 2007]; 0.000095 mM for 4-(2-azabicyclo[2.2.1]hept-2-ylmethyl)-N-[2-(2-methoxyphenyl)ethyl]-N-pyrrolidin-3-ylbenzamide [Hay 2007]; 0.0001 mM for 4-([[(1S 2S)-2-hydroxycyclohexyl]amino]methyl)-N-[2-(2-methoxyphenyl)ethyl]-N-pyrrolidin-3-ylbenzamide [Hay 2007]; 0.00014 mM for 4-[[(2S)-2-(methoxymethyl)pyrrolidin-1-yl]methyl]-N-[2-(2-methoxyphenyl)ethyl]-N-pyrrolidin-3-ylbenzamide [Hay 2007]; 0.00016 mM for 1-(4-[[2-(2-methoxyphenyl)ethyl](pyrrolidin-3-yl)carbamoyl]benzyl)piperidine-3-carboxamide [Hay 2007]; 0.00017 mM for 4-[(diethylamino)methyl]-N-[2-(2-methoxyphenyl)ethyl]-N-[(3R)-pyrrolidin-3-yl]benzamide [Hay 2007]; 0.00025 mM for N-[2-(2-methoxyphenyl)ethyl]-4-(piperidin-1-ylmethyl)-N-pyrrolidin-3-ylbenzamide [Hay 2007]; 0.00031 mM for 4-(benzyloxy)-N-[2-(2-methoxyphenyl)ethyl]-N-pyrrolidin-3-ylbenzamide [Hay 2007]; 0.00043 mM for N-[2-(2 6-dichlorophenyl)ethyl]-4-[(diethylamino)methyl]-N-pyrrolidin-3-ylbenzamide [Hay 2007]; 0.00051 mM for 4-(benzyloxy)-N-[2-(3-chlorophenyl)ethyl]-N-pyrrolidin-3-ylbenzamide [Hay 2007]; 0.00054 mM for 4-[(diethylamino)methyl]-N-[2-(2-methoxyphenyl)ethyl]-N-pyrrolidin-3-ylbenzamide [Hay 2007]; 0.00059 mM for 4-(benzyloxy)-N-[2-(2-chlorophenyl)ethyl]-N-pyrrolidin-3-ylbenzamide [Hay 2007]; 0.00084 mM for N-[2-(2-chlorophenyl)ethyl]-4-[(diethylamino)methyl]-N-pyrrolidin-3-ylbenzamide [Hay 2007]; 0.0014 mM for N-[2-(2-chlorophenyl)ethyl]-4-(1-methylethoxy)-N-pyrrolidin-3-ylbenzamide [Hay 2007]; 0.0016 mM for 4-[(diethylamino)methyl]-N-[2-(2-methylphenyl)ethyl]-N-pyrrolidin-3-ylbenzamide [Hay 2007]; 0.0037 mM for N-[2-(4-chlorophenyl)ethyl]-4-[(diethylamino)methyl]-N-pyrrolidin-3-ylbenzamide [Hay 2007]; 0.005 mM for N-(2-chlorobenzyl)-4-(1-methylethoxy)-N-pyrrolidin-3-ylbenzamide [Hay 2007]; 0.009 mM for N-[2-(2-fluorophenyl)ethyl]-4-(1-methylethoxy)-N-pyrrolidin-3-ylbenzamide [Hay 2007]; 0.0096 mM for N-[2-(3-chlorophenyl)ethyl]-4-(1-methylethoxy)-N-pyrrolidin-3-ylbenzamide [Hay 2007]; 0.016 mM for 4-[(diethylamino)methyl]-N-[2-(2-ethoxyphenyl)ethyl]-N-pyrrolidin-3-ylbenzamide [Hay 2007]; 0.000175 mM for (R)-4-((diethylamino)methyl)-N-(2-methoxyphenethyl)-N-(pyrrolidin-3-yl)benzamide (inhibitory profile is determined by measuring the luciferase activity of a transfected sterol regulatory element (SRE)-TATA-luciferase construct into HEK-293 cells) [Hawkins 2008]
IC50 in Homo sapiens: 0.000393 mM for (S)-4-((diethylamino)methyl)-N-(2-methoxyphenethyl)-N-(pyrrolidin-3-yl)benzamide (inhibitory profile is determined by measuring the luciferase activity of a transfected sterol regulatory element (SRE)-TATA-luciferase construct into HEK-293 cells) [Hawkins 2008]; 0.0005 mM for (R)-4-((diethylamino)methyl)-N-(2-methoxyphenethyl)-N-(pyrrolidin-3-yl)benzamide (in HepG2 cells, compound inhibits cholesterol synthesis, with an IC50 of 0.0005 mM) [Hawkins 2008]; 0.000971 mM for (S)-4-((diethylamino)methyl)-N-(2-methoxyphenethyl)-N-(pyrrolidin-3-yl)benzamide (purified S-enantiomer, inhibitory profile is determined by measuring the luciferase activity of a transfected sterol regulatory element (SRE)-TATA-luciferase construct into HEK-293 cells) [Hawkins 2008]
KM in Homo sapiens: 0.00096 mM for 2-aminobenzoyl-Arg-Ser-Leu-Lys-Tyr-Ala-Glu-Ser-Asp-(3-nitro)Tyr-Ala (pH 7.4, 37°C) [Basak 2002]; 0.00428 mM for 2-aminobenzoyl-Val-Phe-Arg-Ser-Leu-Lys-Tyr-Ala-Glu-Ser-Asp-(3-nitro)Tyr-Ala (pH 7.4, 37°C) [Basak 2002]; 0.0044 mM for 2-aminobenzoyl-Asp-Ile-Tyr-Ile-Ser-Arg-Arg-Leu-Leu-Gly-Thr-Phe-Thr-(3-nitro)Tyr-Ala (pH 7.4, 37°C) [Basak 2002]; 0.02 mM for 2-aminobenzoyl-Arg-His-Ser-Ser-Arg-Arg-Leu-Leu-Arg-Ala-Ile-(3-nitro)Tyr-Ala (pH 7.4, 37°C) [Basak 2002]; 0.023 mM for 2-aminobenzoyl-Ser-Arg-Arg-Leu-Leu-Arg-Ala-Leu-Glu-(3-nitro)Tyr-Ala (pH 7.4, 37°C) [Basak 2002]; 0.028 mM for 2-aminobenzoyl-Arg-Asn-Thr-Pro-Arg-Arg-Glu-Arg-Arg-Arg-Lys-Lys-Arg-Gly-Leu-(3-nitro)Tyr-Ala (pH 7.4, 37°C) [Basak 2002]; 0.0051 mM for 2-aminobenzoic acid-SSGSRRLLSEESY(NO2)-Ala-NH2 (pH 7.4) [Vincent 2003]; 0.0031 mM for Abz-DIYISRRLLGTFTY(NO2)A [Bodvard 2007]; 0.0255 mM for Ac-Arg-Arg-Leu-Leu-p-nitroanilide [Bodvard 2007]; 0.1335 mM for Ac-Arg-Ser-Leu-Lys-p-nitroanilide [Bodvard 2007]; 0.0025 mM for Ac-QKSIAVGRTLK-7-amido-4-methylcoumarin (pH and temperature not specified in the publication, recombinant wild-type enzyme) [Burri 2013]; 0.0028 mM for Ac-YISRRLL-7-amido-4-methylcoumarin (pH and temperature not specified in the publication, recombinant wild-type enzyme) [Burri 2013]; 0.0047 mM for Ac-IYISRRLL-7-amido-4-methylcoumarin (pH and temperature not specified in the publication, recombinant wild-type enzyme) [Burri 2013]; 0.005 mM for Ac-YISRRLL-7-amido-4-methylcoumarin (pH and temperature not specified in the publication, recombinant wild-type enzyme) [Burri 2013]; 0.0056 mM for Ac-YISRRLL-7-amido-4-methylcoumarin (pH and temperature not specified in the publication, recombinant mutant Y285A) [Burri 2013]; 0.0057 mM for Ac-YISRRLL-7-amido-4-methylcoumarin (pH and temperature not specified in the publication, recombinant mutant Y285A) [Burri 2013]; 0.0074 mM for Ac-IYISRRLL-7-amido-4-methylcoumarin (pH and temperature not specified in the publication, recombinant mutant Y285A) [Burri 2013]; 0.0123 mM for Ac-FISRRLL-7-amido-4-methylcoumarin (pH and temperature not specified in the publication, recombinant wild-type enzyme) [Burri 2013]; 0.015 mM for Ac-FISRRLL-7-amido-4-methylcoumarin (pH and temperature not specified in the publication, recombinant mutant Y285A) [Burri 2013]; 0.0153 mM for Ac-RRLL-7-amido-4-methylcoumarin (pH and temperature not specified in the publication, recombinant wild-type enzyme) [Burri 2013]; 0.0156 mM for Ac-QKSIAVGRTLK-7-amido-4-methylcoumarin (pH and temperature not specified in the publication, recombinant mutant Y285A) [Burri 2013]
KM in Homo sapiens: 0.0212 mM for Ac-YSSVSRKLL-7-amido-4-methylcoumarin (pH and temperature not specified in the publication, recombinant wild-type enzyme) [Burri 2013]; 0.0226 mM for Ac-IAVGRTLK-7-amido-4-methylcoumarin (pH and temperature not specified in the publication, recombinant wild-type enzyme) [Burri 2013]; 0.0228 mM for Ac-RRLL-7-amido-4-methylcoumarin (pH and temperature not specified in the publication, recombinant mutant Y285A) [Burri 2013]; 0.0274 mM for Ac-RKLL-7-amido-4-methylcoumarin (pH and temperature not specified in the publication, recombinant wild-type enzyme) [Burri 2013]; 0.0281 mM for Ac-YSSVSRKLL-7-amido-4-methylcoumarin (pH and temperature not specified in the publication, recombinant mutant Y285A) [Burri 2013]; 0.0443 mM for Ac-SFITRRLQ-7-amido-4-methylcoumarin (pH and temperature not specified in the publication, recombinant wild-type enzyme) [Burri 2013]; 0.0504 mM for Ac-AISRRLL-7-amido-4-methylcoumarin (pH and temperature not specified in the publication, recombinant wild-type enzyme) [Burri 2013]; 0.0564 mM for Ac-RKLL-7-amido-4-methylcoumarin (pH and temperature not specified in the publication, recombinant mutant Y285A) [Burri 2013]; 0.067 mM for Ac-AISRRLL-7-amido-4-methylcoumarin (pH and temperature not specified in the publication, recombinant mutant Y285A) [Burri 2013]; 0.0784 mM for Ac-SFITRRLQ-7-amido-4-methylcoumarin (pH and temperature not specified in the publication, recombinant mutant Y285A) [Burri 2013]; 0.0846 mM for Ac-IAVGRTLK-7-amido-4-methylcoumarin (pH and temperature not specified in the publication, recombinant mutant Y285A) [Burri 2013]; 0.0967 mM for Ac-RTLK-7-amido-4-methylcoumarin (pH and temperature not specified in the publication, recombinant wild-type enzyme) [Burri 2013]; 0.0971 mM for Ac-RRLQ-7-amido-4-methylcoumarin (pH and temperature not specified in the publication, recombinant wild-type enzyme) [Burri 2013]; 0.2167 mM for Ac-RTLK-7-amido-4-methylcoumarin (pH and temperature not specified in the publication, recombinant mutant Y285A) [Burri 2013]; 0.2263 mM for Ac-RRLQ-7-amido-4-methylcoumarin (pH and temperature not specified in the publication, recombinant mutant Y285A) [Burri 2013]
kcat in Homo sapiens: 0.005 s-1 for Ac-Arg-Ser-Leu-Lys-p-nitroanilide [Bodvard 2007]; 0.03 s-1 for Ac-Arg-Arg-Leu-Leu-p-nitroanilide [Bodvard 2007]; 0.046 s-1 for Abz-DIYISRRLLGTFTY(NO2)A [Bodvard 2007]

References:
[Basak 2002] Basak, A.; Chretien, M.; Seidah, N.G. A rapid fluorometric assay for the proteolytic activity of SKI-1/S1P based on the surface glycoprotein of the hemorrhagic fever Lassa virus (2002), FEBS Lett., 514, 333-339.
[Toure 2000] Toure, B.B.; Munzer, J.S.; Basak, A.; Benjannet, S.; Rochemont, J.; Lazure, C.; Chretien, M.; Seidah, N.G. Biosynthesis and enzymatic characterization of human SKI-1/S1P and the processing of its inhibitory prosegment (2000), J. Biol. Chem., 275, 2349-2358.
[Vincent 2003] Vincent, M.J.; Sanchez, A.J.; Erickson, B.R.; Basak, A.; Chretien, M.; Seidah, N.G.; Nichol, S.T. Crimean-Congo hemorrhagic fever virus glycoprotein proteolytic processing by subtilase SKI-1 (2003), J. Virol., 77, 8640-8649.
[Seidah 1999b] Seidah, N.G.; Mowla, S.J.; Hamelin, J.; Mamarbachi, A.M.; Benjannet, S.; Toure, B.B.; Basak, A.; Munzer, J.S.; Marcinkiewicz, J.; Zhong, M.; Barale, J.C.; Lazure, C.; Murphy, R.A.; Chretien, M.; Marcinkiewicz, M. Mammalian subtilisin/kexin isozyme SKI-1: A widely expressed proprotein convertase with a unique cleavage specificity and cellular localization (1999), Proc. Natl. Acad. Sci. USA, 96, 1321-1326.
[Basak 2004] Basak, S.; Stewart, N.A.; Chretien, M.; Basak, A. Aminoethyl benzenesulfonyl fluoride and its hexapeptide (Ac-VFRSLK) conjugate are both in vitro inhibitors of subtilisin kexin isozyme-1 (2004), FEBS Lett., 573, 186-194.
[Shen 2004] Shen, J.; Prywes, R. Dependence of site-2 protease cleavage of ATF6 on prior site-1 protease digestion is determined by the size of the luminal domain of ATF6 (2004), J. Biol. Chem., 279, 43046-43051.
[Seidah 2004] Seidah, N.G.; Chretien, M. Proprotein convertase SKI-1/SIP (2004), Handbook of Proteolytic Enzymes (Barrett, A. J. , Rawlings, N. D. , Woessner, J. F. , Eds. ) Academic Press, 2, 1845-1847.
[Sanchez 2006] Sanchez, A.J.; Vincent, M.J.; Erickson, B.R.; Nichol, S.T. Crimean-congo hemorrhagic fever virus glycoprotein precursor is cleaved by Furin-like and SKI-1 proteases to generate a novel 38-kilodalton glycoprotein (2006), J. Virol., 80, 514-525.
[Stirling 2005] Stirling, J.; OHare, P. CREB4, a transmembrane bZip transcription factor and potential new substrate for regulation and cleavage by S1P (2005), Mol. Biol. Cell, 17, 413-426.
[Lenz 2001] Lenz, O.; Ter Meulen, J.; Klenk, H.D.; Seidah, N.G.; Garten, W. The Lassa virus glycoprotein precursor GP-C is proteolytically processed by subtilase SKI-1/S1P (2001), Proc. Natl. Acad. Sci. USA, 98, 12701-12702.
[Hay 2007] Hay, B.A.; Abrams, B.; Zumbrunn, A.Y.; Valentine, J.J.; Warren, L.C.; Petras, S.F.; Shelly, L.D.; Xia, A.; Varghese, A.H.; Hawkins, J.L.; Van Camp, J.A.; Robbins, M.D.; Landschulz, K.; Harwood, H.J. Aminopyrrolidineamide inhibitors of site-1 protease (2007), Bioorg. Med. Chem. Lett., 17, 4411-4414.
[De Windt 2007] De Windt, A.; Rai, M.; Bernier, L.; Thelen, K.; Soini, J.; Lefebvre, C.; Chintawar, S.; Lavigne, J.; Saarinen, L.; Kytoemaeki, L.; Munzer, J.S.; Luetjohann, D.; Pandolfo, M.; Davignon, J.; Seidah, N.G.; Laaksonen, R. Gene Set Enrichment Analysis Reveals Several Globally Affected Pathways due to SKI-1/S1P Inhibition in HepG2 Cells (2007), DNA Cell Biol., 26, 765-772.
[Pullikotil 2007] Pullikotil, P.; Benjannet, S.; Mayne, J.; Seidah, N.G. The proprotein convertase SKI-1/S1P: Alternate translation and subcellular localization (2007), J. Biol. Chem., 282, 27402-27413.
[Bergeron 2007] Bergeron, E.; Vincent, M.J.; Nichol, S.T. Crimean-Congo hemorrhagic fever virus glycoprotein processing by the endoprotease SKI-1/S1P is critical for virus infectivity (2007), J. Virol., 81, 13271-13276.
[Bodvard 2007] Bodvard, K.; Mohlin, J.; Knecht, W. Recombinant expression, purification, and kinetic and inhibitor characterisation of human site-1-protease (2007), Protein Expr. Purif., 51, 308-319.
[Hawkins 2008] Hawkins, J.L.; Robbins, M.D.; Warren, L.C.; Xia, D.; Petras, S.F.; Valentine, J.J.; Varghese, A.H.; Wang, I.K.; Subashi, T.A.; Shelly, L.D.; Hay, B.A.; Landschulz, K.T.; Geoghegan, K.F.; Harwood, H.J. Pharmacologic inhibition of site 1 protease activity inhibits sterol regulatory element-binding protein processing and reduces lipogenic enzyme gene expression and lipid synthesis in cultured cells and experimental animals (2008), J. Pharmacol. Exp. Ther., 326, 801-808.
[Rojek 2008] Rojek, J.M.; Lee, A.M.; Nguyen, N.; Spiropoulou, C.F.; Kunz, S. Site 1 protease is required for proteolytic processing of the glycoproteins of the South American hemorrhagic fever viruses Junin, Machupo, and Guanarito (2008), J. Virol., 82, 6045-6051.
[Basak 2010] Basak, A.; Mitra, D.; Das, A.K.; Mohottalage, D.; Basak, A. C2-Symmetric azobenzene-amino acid conjugates and their inhibition of Subtilisin Kexin Isozyme-1 (2010), Bioorg. Med. Chem. Lett., 20, 3977-3981.
[Zandberg 2011] Zandberg, W.F.; Benjannet, S.; Hamelin, J.; Pinto, B.M.; Seidah, N.G. N-glycosylation controls trafficking, zymogen activation and substrate processing of proprotein convertases PC1/3 and subtilisin kexin isozyme-1 (2011), Glycobiology, 21, 1290-1300.
[Urata 2011] Urata, S.; Yun, N.; Pasquato, A.; Paessler, S.; Kunz, S.; de la Torre, J.C. Antiviral activity of a small-molecule inhibitor of arenavirus glycoprotein processing by the cellular site 1 protease (2011), J. Virol., 85, 795-803.
[Da Palma 2014] Da Palma, J.; Burri, D.; Oppliger, J.; Salamina, M.; Cendron, L.; De Laureto, P.; Seidah, N.; Kunz, S.; Pasquato, A. Zymogen activation and subcellular activity of subtilisin kexin isozyme 1/site 1 protease (2014), J. Biol. Chem., 289, 35743-35756.
[Weiss 2014] Weiss, N.; Stegemann, A.; Elsayed, M.A.; Schallreuter, K.U.; Luger, T.A.; Loser, K.; Metze, D.; Weishaupt, C.; Boehm, M. Inhibition of the prohormone convertase subtilisin-kexin isoenzyme-1 induces apoptosis in human melanoma cells (2014), J. Invest. Dermatol., 134, 168-175.
[Burri 2012] Burri, D.; Pasqual, G.; Rochat, C.; Seidah, N.; Pasquato, A.; Kunz, S. Molecular characterization of the processing of arenavirus envelope glycoprotein precursors by subtilisin kexin isozyme-1/site-1 protease (2012), J. Virol., 86, 4935-4946.
[Burri 2013] Burri, D.; da Palma, J.; Seidah, N.; Zanotti, G.; Cendron, L.; Pasquato, A.; Kunz, S. Differential recognition of old world and new world arenavirus envelope glycoproteins by subtilisin kexin isozyme 1 (SKI-1)/site 1 protease (S1P) (2013), J. Virol., 87, 6406-6414.
[Kluender 2015] Kluender, S.; Heeren, J.; Markmann, S.; Santer, R.; Braulke, T.; Pohl, S. Site-1 protease-activated formation of lysosomal targeting motifs is independent of the lipogenic transcription control (2015), J. Lipid Res., 56, 1625-1632 .
[Schweitzer 2019] Schweitzer, G.; Gan, C.; Bucelli, R.; Wegner, D.; Schmidt, R.; Shinawi, M.; Finck, B.; Brookheart, R. A mutation in Site-1 Protease is associated with a complex phenotype that includes episodic hyperCKemia and focal myoedema (2019), Mol. Genet. Genomic Med., 2019, e733 .
[Hyrina 2017] Hyrina, A.; Meng, F.; McArthur, S.J.; Eivemark, S.; Nabi, I.R.; Jean, F. Human subtilisin kexin isozyme-1 (SKI-1)/Site-1 Protease (S1P) regulates cytoplasmic lipid droplet abundance A potential target for indirect-acting anti-dengue virus agents (2017), PLoS ONE, 12, e0174483 .
[Al-Maskari 2018] Al-Maskari, M.; Care, M.A.; Robinson, E.; Cocco, M.; Tooze, R.M.; Doody, G.M. Site-1 protease function is essential for the generation of antibody secreting cells and reprogramming for secretory activity (2018), Sci. Rep., 8, 14338 .